Relations of Homo sapiens CALM1 in PhosphoSitePlus, through Pathway Commons

CALM1 has its phosphorylation controlled by CSNK2A1 [PMID 1520270, 8206911, 8639568, 14736917, 15363395, 15461451 and 24 more]; EGFR [PMID 8639568, 15866726, 22659450, 22673903, 25830911]; INSR [PMID 8639568, 15866726, 22659450, 22673903, 25830911]; SRC [PMID 8639568, 15866726, 22659450, 22673903, 25830911].
CALM1 has its state changed by EGFR [PMID 8639568, 15866726, 19341767, 22659450, 22673903, 25830911]; SRC [PMID 1708307, 8125934, 8316840, 8639568, 8903320, 9115251 and 21 more].